# Isopregnanolone
KEGG compound C15484
Also called: Epiallopregnanolone; 3beta-Hydroxy-5alpha-pregnan-20-one

Properties
  Formula: C21H34O2
  Exact mass: 318.2559
  Mol weight: 318.49

Reactions
  Isopregnanolone + NADP+ <=> 5alpha-Pregnane-3,20-dione + NADPH + H+ (R07138, EC 1.1.1.278)

Classification
  Lipids > ST  Sterol lipids > ST02 Steroids > ST0203 C21 steroids (gluco/mineralocorticoids, progestogins) and derivatives

Cross-references
  CAS: 516-55-2
  PubChem: 17396478
  ChEBI: 11909
  LIPIDMAPS: LMST02030173
  NIKKAJI: J6.316I
